Data on one enzyme class from the literature (BRENDA)
Reaction: 1-organyl-2-acyl-sn-glycero-3-phosphocholine + 1-organyl-2-lyso-sn-glycero-3-phosphoethanolamine = 1-organyl-2-acyl-sn-glycero-3-phosphoethanolamine + 1-organyl-2-lyso-sn-glycero-3-phosphocholine

Substrates and products:
- arachidonate and linoleate at the sn-2 position of phosphatidylcholine can be transferred to lyso-phosphatidylethanolamine. The transfer of 16:0, 18:0, and 18:1 acyl moieties at the sn-2-position of phosphatidylcholine is negligible; Rattus norvegicus [Snyder 1992]
- more efficient transfer of arachidonate from phosphatidylcholine to the ethanolamine-containing phospholipids than from phosphatidylinositol; Homo sapiens [Snyder 1992]
- 1-Acyl-2-arachidonoyl-glycerophosphocholine + lyso-phosphatidylethanolamine -> 1-Acyl-2-lyso-glycerophosphocholine + arachidonoylphosphatidylethanolamine (transfer of arachidonate occurs through a bidirectional movement); Mus musculus [Snyder 1992]
- 1-acyl-2-arachidonoyl-sn-glycero-3-phosphoinositol + lyso-phosphatidylcholine -> 1-acyl-2-lyso-sn-glycero-3-phosphoinositol + ?; Mus musculus [Snyder 1992]
- 1-Acyl-2-arachidonoyl-sn-glycero-3-phosphophoinositol + lyso-phosphatidylethanolamine -> 1-Acyl-2-lyso-sn-glycero-3-phosphoinositol + arachidonoylphosphatidylethanolamine (unidirectional transfer process of arachidonate); Mus musculus [Snyder 1992]
- 1-acyl-2-lyso-glycerophosphocholine + arachidonoylphosphatidylethanolamine <=> 1-acyl-2-arachidonoyl-glycerophosphocholine + lyso-phosphatidylethanolamine; Oryctolagus cuniculus [Snyder 1992]
- 1-Alkyl-2-lyso-sn-glycero-3-phosphocholine + phospholipid -> ?; Oryctolagus cuniculus [Robinson 1985]
- 1-Hexadecyl-2-lyso-glycerophosphocholine + phospholipid -> ?; Oryctolagus cuniculus [Snyder 1992]
- 1-palmitoyl-2-lyso-glycerophosphocholine + arachidonoylphosphatidylethanolamine <=> 1-palmitoyl-2-arachidonoyl-glycerophosphocholine + lyso-phosphatidylethanolamine; Rattus norvegicus [Snyder 1992]
- lyso-Pasmenylethanolamine + phospholipid -> ?; Homo sapiens [Snyder 1992]
- lyso-Phosphatidylethanolamine + phospholipid -> Phosphatidylethanolamine + lyso-phospholipid; Homo sapiens [Snyder 1992]
- lyso-Phosphatidylinositol + phospholipid -> Phosphatidylinositol + lyso-phospholipid; Homo sapiens [Snyder 1992]
- lyso-Phosphatidylserine + phospholipid -> Phosphatidylserine + lyso-phospholipid; Homo sapiens [Snyder 1992]
- Phosphatidylcholine + lyso-phosphatidylethanolamine -> lyso-Phosphatidylcholine + phosphatidylethanolamine; Mus musculus [Snyder 1992]
- Phosphatidylcholine + lyso-phosphatidylinositol -> lyso-Phosphatidylcholine + phosphatidylinositol (the linoleoyl transfer takes place at about 25% of the rate of arachidonoyl transfer); Rattus norvegicus [Irvine 1979]
- Phosphatidylinositol + lyso-phosphatidylcholine -> lyso-Phosphatidylcholine + phosphatidylinositol (the linoleoyl transfer takes place at about 25% of the rate of arachidonoyl transfer); Rattus norvegicus [Irvine 1979]

Cofactors:
- CoA; Canis lupus familiaris [Snyder 1992]
- CoA (Co-A mediated transfer does not involve a free fatty acid intermediate); Rattus norvegicus [Irvine 1979]
- CoA (Km: 0.0014 mM); Homo sapiens, Oryctolagus cuniculus [Snyder 1992]
- CoA (Km: 0.0015 mM, lung enzyme, with lyso-phosphatidylethanolamine as substrate); Rattus norvegicus [Snyder 1992]
- CoA (Km: 0.014 mM, liver enzyme, with 2-lyso-sn-phosphatidylinositol as substrate); Rattus norvegicus [Snyder 1992]
- CoA (required); Oryctolagus cuniculus, Rattus norvegicus, Mus musculus, Homo sapiens [Robinson 1985, Irvine 1979, Snyder 1992]

Inhibitors (-):
- Zn2+ (strong); Rattus norvegicus [Snyder 1992]

KM:
- 0.0015 mM for 1-hexadecyl-2-lyso-glycerophosphocholine; Oryctolagus cuniculus [Snyder 1992]
- 0.0038 mM for 1-acyl-2-lyso-glycerophosphocholine; Oryctolagus cuniculus [Snyder 1992]
- 0.017 mM for 1-palmitoyl-2-lyso-glycerophosphocholine; Rattus norvegicus [Snyder 1992]
- 0.076 mM for lyso-phosphatidylserine; Homo sapiens [Snyder 1992]

Localisation:
- membrane; Oryctolagus cuniculus [Robinson 1985]
- microsome; Rattus norvegicus, Oryctolagus cuniculus, Canis lupus familiaris [Irvine 1979, Snyder 1992]

Source tissue:
- alveolar macrophage; Oryctolagus cuniculus [Robinson 1985, Snyder 1992]
- heart; Canis lupus familiaris [Snyder 1992]
- liver; Rattus norvegicus, Oryctolagus cuniculus [Irvine 1979, Snyder 1992]
- lung; Rattus norvegicus [Snyder 1992]
- lymphocyte; Mus musculus [Snyder 1992]
- macrophage; Mus musculus [Snyder 1992]
- platelet; Homo sapiens, Rattus norvegicus [Snyder 1992]

pH optimum:
- 4.5 (bimodal pH-optimum, at pH 4.5 and at pH 7.5. The activity is 4-5times higher at pH 4.5 than at pH 7.5); Canis lupus familiaris [Snyder 1992]
- 7.5; Rattus norvegicus [Snyder 1992]
- 7.5 (bimodal pH-optimum, at pH 7.5 and at pH 4.5); Canis lupus familiaris [Snyder 1992]

Enzyme: EC 2.3.1.148: glycerophospholipid acyltransferase (CoA-dependent).
Class: Transferases > Acyltransferases > Transferring groups other than aminoacyl groups
Synonyms: Acylcoenzyme A acyltransferase
Protein:
- Oryctolagus cuniculus, Rattus norvegicus, Canis lupus familiaris, Homo sapiens, Mus musculus [Robinson 1985, Irvine 1979, Snyder 1992]

References:
[Robinson 1985] Robinson, M.; Blank, M.L.; Snyder, F. Acylation of lysophospholipids by rabbit alveolar macrophages (1985), J. Biol. Chem., 260, 7889-7895.
[Irvine 1979] Irvine, R.L.; Dawson, R.M.C. Transfer of arachidonic acid between phospholipids in rat liver microsomes (1979), Biochem. Biophys. Res. Commun., 91, 1399-1405.
[Snyder 1992] Snyder, F.; Lee, T.C.; Blank, M.L. The role of transacylases in the metabolism of arachidonate and platelet activating factor (1992), Prog. Lipid Res., 31, 65-86.